VHL-ELONGIN-B-C (VHL-ELONGIN-B-C-CUL2-RBX1)
Signalling relations curated in SPIKE. Organism: Homo sapiens.
VHL ubiquitination complex involved in HI1A degradation

- Complex with members: VHL, ELOB, ELOC, CUL2, RBX1
- Downstream: VHL-ELONGIN-B-C inhibits (-) HIF1A by ubiquitination [Kamura 2000, PMID 10973499]